Organism: Drosophila melanogaster

Receptors in cell-cell communication lists:
sev (Protein sevenless): listed by FlyPhoneDB, FlyPhoneDB2; EGFR signaling pathway; high rank; annotation

Ligand: boss
Protein name: Protein bride of sevenless